Calm3
Organism: Mus musculus
Protein name: Calmodulin-3

Receptors in cell-cell communication lists:
Adcy8 (Adenylate cyclase type 8): listed by Cain 2020, CellTalkDB; PMID 24071896
Grm7 (Metabotropic glutamate receptor 7): listed by Cain 2020, CellTalkDB; PMID 10488094
Kcnq3 (Potassium voltage-gated channel subfamily KQT member 3): listed by Cain 2020, CellTalkDB; PMID 12223552
Mylk (Myosin light chain kinase, smooth muscle): listed by Cain 2020, CellTalkDB; PMID 14597710
Scn10a (Sodium channel protein type 10 subunit alpha): listed by Cain 2020, CellTalkDB; PMID 16598065
Scn4a (Sodium channel protein type 4 subunit alpha): listed by Cain 2020, CellTalkDB; PMID 12967988
Trpc5 (Short transient receptor potential channel 5): listed by Cain 2020, CellTalkDB; PMID 15987684
Abca1 (Phospholipid-transporting ATPase ABCA1): listed by Cain 2020
Aqp6 (Aquaporin-6): listed by Cain 2020
Egfr (Epidermal growth factor receptor): listed by Cain 2020
Gp6 (Platelet glycoprotein VI): listed by Cain 2020
Grm5 (Metabotropic glutamate receptor 5): listed by Cain 2020
Insr (Insulin receptor): listed by Cain 2020
Kcnq1 (Potassium voltage-gated channel subfamily KQT member 1): listed by Cain 2020
Kcnq5 (Potassium voltage-gated channel subfamily KQT member 5): listed by Cain 2020
Mylk2 (Myosin light chain kinase 2, skeletal/cardiac muscle): listed by Cain 2020
Pde1a (Dual specificity calcium/calmodulin-dependent 3',5'-cyclic nucleotide phosphodiesterase 1A): listed by Cain 2020
Pde1b (Dual specificity calcium/calmodulin-dependent 3',5'-cyclic nucleotide phosphodiesterase 1B): listed by Cain 2020
Pde1c (Dual specificity calcium/calmodulin-dependent 3',5'-cyclic nucleotide phosphodiesterase 1C): listed by Cain 2020
Plpp6 (Polyisoprenoid diphosphate/phosphate phosphohydrolase PLPP6): listed by Cain 2020
Sell (L-selectin): listed by Cain 2020